Demephion-O
KEGG compound C18975

Properties:
* Formula: C5H13O3PS2
* Exact mass: 216.0044
* Mol weight: 216.2587

Classification:
* Pesticides > Obsolete pesticides > Insecticides > Organophosphorus insecticides

Cross-references:
* CAS: 682-80-4
* PubChem: 124489647
* ChEBI: 82114
